# LOA1, lysophosphatidic acid acyltransferase LOA1 (Saccharomyces cerevisiae S288c)

Lipid-related gene in the LIPID MAPS Proteome Database (LMP007299). Gene ID 856261. UniProt Q06508.

Synonyms: VPS66
EC Number: 2.3.1.51
Catalytic Activity: Acyl-CoA + 1-acyl-sn-glycerol 3-phosphate = CoA + 1,2-diacyl-sn-glycerol 3-phosphate
Catalytic Activity: Acyl-CoA + 1-acyl-sn-glycerol 3-phosphate = CoA + 1,2-diacyl-sn-glycerol 3-phosphate. {ECO:0000269 PubMed:22090344}.
Function: Acyl-CoA-dependent lysophosphatidic acid acyltransferase with preference for oleoyl-CoA. Involved in triacylglyceride homeostasis and lipid droplet formation. Involved in vacuolar protein sorting. {ECO:0000269 PubMed:12134085, ECO:0000269 PubMed:22090344}.
Similarity: Belongs to the 1-acyl-sn-glycerol-3-phosphate acyltransferase family
Similarity: Belongs to the 1-acyl-sn-glycerol-3-phosphate acyltransferase family. {ECO:0000305}.
Subcellular Location: Lipid droplet {ECO:0000269 PubMed:21820081, ECO:0000269 PubMed:22090344}. Endoplasmic reticulum membrane {ECO:0000305}; Single-pass membrane protein {ECO:0000305}. Note=Lipid droplets consist of a surface phospholipid monolayer and a hydrophobic interior. The latter makes embedding of proteins containing transmembrane segments difficult, and these may instead adopt a hairpin or monotonic conformation when associated with lipid droplet membranes. Always localizes to lipid droplets, irrespective of whether cells are grown on glucose or oleate.
Subcellular Location: Lipid droplet {ECO:0000269 PubMed:21820081, ECO:0000269 PubMed:22090344}. Endoplasmic reticulum membrane {ECO:0000305}; Single-pass membrane protein . Note=Lipid droplets consist of a surface phospholipid monolayer and a hydrophobic interior. The latter makes embedding of proteins containing transmembrane segments difficult, and these may instead adopt a hairpin or monotonic conformation when associated with lipid droplet membranes. Always localizes to lipid droplets, irrespective of whether cells are grown on glucose or oleate.
BioCyc pathways: phospholipid remodeling (phosphatidate); phospholipid remodeling (phosphatidate, yeast); superpathway phosphatidate biosynthesis (yeast)
GO function: 1-acylglycerol-3-phosphate O-acyltransferase activity (IEA); lysophosphatidic acid acyltransferase activity (IDA)
GO process: cellular triglyceride homeostasis (IMP); lipid metabolic process (IEA); lipid particle organization (IMP)
GO component: endoplasmic reticulum (IDA); integral component of membrane (IEA); lipid particle (IDA)